# CYP2C19 inhibitor
KEGG drug group DG01933

## Class
Metabolizing enzyme inhibitor

## Members
D00355  Lansoprazole (JP19/USP/INN)  <JP/US>
Dexlansoprazole
D08903  Dexlansoprazole (INN/USAN)  <US>
D12816  Dexlansoprazole sesquihydrate  <US>
D11858  Omeprazole magnesium, amoxicillin and rifabutin  <US>
D09394  Fidaxomicin (JAN/USAN)  <JP/US>
D04768  Lonafarnib (JAN/USAN/INN)  <JP/US>
Ticlopidine
D08594  Ticlopidine (INN)
D01028  Ticlopidine hydrochloride (JP19/USP)  <JP>
Fluconazole
D00322  Fluconazole (JP19/USP/INN)  <JP/US>
D01429  Fosfluconazole (JAN/INN)  <JP>
D01980  Luliconazole (JAN/USAN/INN)  <JP/US>
D00104  Chloramphenicol (JP19/USP/INN)  <JP>
D02691  Somatropin (USP/INN); Somatropin (genetical recombination) (JAN); Human growth hormone (JAN)  <JP/US>
D04112  Etravirine (JAN/USAN/INN)  <US>
D12050  Pirtobrutinib (JAN/USAN)  <JP/US>
D00533  Oxcarbazepine (JAN/USP/INN)  <US>
Eslicarbazepine
D09215  Eslicarbazepine (USAN/INN)
D09612  Eslicarbazepine acetate (USAN)  <US>
D05928  Stiripentol (JAN/USAN/INN)  <JP/US>
D07299  Lacosamide (JAN/USAN/INN)  <JP/US>
Fluoxetine
D00326  Fluoxetine (USAN/INN)
D00823  Fluoxetine hydrochloride (JAN/USP)  <US>
Citalopram
D07704  Citalopram (USP/INN)
D00822  Citalopram hydrobromide (USP)  <US>
D07705  Citalopram hydrochloride
Fluvoxamine
D07984  Fluvoxamine (INN)
D00824  Fluvoxamine maleate (JP19/USP)  <JP/US>
D02561  Moclobemide (USAN/INN)
D01832  Modafinil (JAN/USP/INN)  <JP/US>
Methylthioninium chloride
C00220  Methylene blue
D02312  Methylene blue (USP)  <US>
D10537  Methylthioninium chloride hydrate (JAN)  <JP>
